# Periodic genes peaking at 10 to 19% of the cell cycle

Organism: Saccharomyces cerevisiae S288C
Source: Cyclebase 3.0 (Santos et al. 2015, PMID:25378319)

Peak time is given as a percentage of the cycle, counted from cell division.

Genes (122):
- ACM1 (Acm1p): (rank 64, peak 16%)
- ASF1 (nucleosome assembly factor ASF1): (rank 54, peak 16%)
- BNI4 (Bni4p): (rank 83, peak 14%)
- BNR1 (formin BNR1): (rank 590, peak 16%)
- BUD9 (Bud9p): (rank 167, peak 13%)
- CAC2 (Cac2p): (rank 290, peak 14%)
- CDC45 (DNA replication initiation factor CDC45): (rank 47, peak 17%)
- CDC9 (DNA ligase (ATP) CDC9): (rank 70, peak 16%)
- CIT1 (citrate (Si)-synthase CIT1): (rank 444, peak 12%)
- CIT2 (citrate (Si)-synthase CIT2): (rank 527, peak 12%)
- CLB5 (B-type cyclin CLB5): (rank 227, peak 16%)
- CLB6 (B-type cyclin CLB6): (rank 77, peak 14%)
- CMR1 (Cmr1p): (rank 234, peak 14%)
- COS8 (Cos8p): (rank 500, peak 18%)
- CRH1 (transglycosylase): (rank 55, peak 19%)
- CSA1 (Csa1p): (rank 156, peak 16%)
- CTF4 (chromatin-binding protein CTF4): (rank 146, peak 17%)
- CTS1 (chitinase): (rank 408, peak 18%)
- DPB2 (DNA polymerase epsilon noncatalytic subunit): (rank 95, peak 15%)
- DSE1 (Dse1p): (rank 454, peak 16%)
- DSE2 (Dse2p): (rank 284, peak 19%)
- ECO1 (Eco1p): (rank 447, peak 13%)
- ELG1 (Elg1p): (rank 219, peak 15%)
- ELO1 (fatty acid elongase ELO1): (rank 598, peak 14%)
- ERP3 (Erp3p): (rank 44, peak 19%)
- ESC8 (Esc8p): (rank 160, peak 16%)
- EXO1 (Rad2 family nuclease EXO1): (rank 293, peak 14%)
- FLC1 (flavin adenine dinucleotide transporter): (rank 239, peak 13%)
- GIC2 (Gic2p): (rank 314, peak 13%)
- GLK1 (glucokinase): (rank 335, peak 10%)
- HLR1 (Hlr1p): (rank 237, peak 10%)
- HO (Hop): (rank 404, peak 15%)
- HUA2 (Hua2p): (rank 396, peak 16%)
- HXK1 (hexokinase 1): (rank 572, peak 16%)
- IRR1 (cohesin subunit IRR1): (rank 131, peak 19%)
- JEM1 (Jem1p): (rank 259, peak 16%)
- KCC4 (serine/threonine protein kinase): (rank 40, peak 14%)
- LPP1 (phosphatidate phosphatase LPP1): (rank 214, peak 18%)
- MPD1 (protein disulfide isomerase MPD1): (rank 381, peak 17%)
- MRC1 (chromatin-modulating protein MRC1): (rank 27, peak 18%)
- MSH2 (mismatch repair ATPase MSH2): (rank 46, peak 19%)
- MSH6 (mismatch repair ATPase MSH6): (rank 32, peak 18%)
- NAM2 (leucine--tRNA ligase NAM2): (rank 451, peak 18%)
- NBP1 (Nbp1p): (rank 432, peak 13%)
- NSE4 (Smc5-Smc6 complex subunit NSE4): (rank 323, peak 16%)
- OCH1 (initiation-specific alpha-1,6-mannosyltransferase): (rank 303, peak 16%)
- PCL2 (cyclin PCL2): (rank 168, peak 10%)
- PHO8 (alkaline phosphatase PHO8): (rank 334, peak 13%)
- PMS1 (ATP-binding mismatch repair protein): (rank 119, peak 13%)
- PMT7 (putative dolichyl-phosphate-mannose--protein mannosyltransferase): (rank 479, peak 19%)
- POL1 (DNA-directed DNA polymerase alpha catalytic subunit POL1): (rank 108, peak 18%)
- POL12 (DNA-directed DNA polymerase alpha subunit POL12): (rank 56, peak 15%)
- POL3 (DNA-directed DNA polymerase delta POL3): (rank 336, peak 14%)
- POL31 (DNA-directed DNA polymerase delta subunit POL31): (rank 368, peak 19%)
- POL32 (DNA polymerase delta subunit POL32): (rank 413, peak 18%)
- PRI2 (DNA primase subunit PRI2): (rank 67, peak 17%)
- PRY3 (Pry3p): (rank 326, peak 16%)
- QRI1 (UDP-N-acetylglucosamine diphosphorylase): (rank 199, peak 15%)
- RAD27 (multifunctional nuclease RAD27): (rank 53, peak 19%)
- RAD5 (DNA helicase RAD5): (rank 229, peak 14%)
- RAD53 (serine/threonine/tyrosine protein kinase RAD53): (rank 48, peak 16%)
- RBH1 (Rbh1p): (rank 250, peak 15%)
- RBH2 (Rbh2p): (rank 298, peak 16%)
- RDH54 (DNA-dependent ATPase RDH54): (rank 175, peak 18%)
- REE1 (Ree1p): (rank 578, peak 14%)
- RFA1 (replication factor A subunit protein RFA1): (rank 20, peak 18%)
- RLF2 (Rlf2p): (rank 125, peak 12%)
- RNH202 (Rnh202p): (rank 376, peak 17%)
- RNR1 (ribonucleotide-diphosphate reductase subunit RNR1): (rank 58, peak 19%)
- RSR1 (Ras family GTPase RSR1): (rank 45, peak 18%)
- RTT106 (Rtt106p): (rank 565, peak 18%)
- RTT109 (H3 histone acetyltransferase RTT109): (rank 170, peak 19%)
- SCW11 (putative glucan endo-1,3-beta-D-glucosidase): (rank 319, peak 10%)
- SEN34 (tRNA splicing endonuclease subunit SEN34): (rank 153, peak 16%)
- SKG6 (Skg6p): (rank 494, peak 13%)
- SLD2 (Sld2p): (rank 297, peak 13%)
- SMC1 (cohesin subunit SMC1): (rank 220, peak 19%)
- SMC3 (cohesin subunit SMC3): (rank 63, peak 18%)
- SNO2 (putative pyridoxal 5'-phosphate synthase): (rank 540, peak 16%)
- SNO3 (putative pyridoxal 5'-phosphate synthase): (rank 415, peak 19%)
- SPH1 (Sph1p): (rank 141, peak 17%)
- SPO16 (Spo16p): (rank 398, peak 19%)
- SPT16 (chromatin-remodeling protein SPT16): (rank 355, peak 15%)
- SPT21 (Spt21p): (rank 50, peak 14%)
- STB1 (Stb1p): (rank 147, peak 15%)
- SUR1 (mannosylinositol phosphorylceramide synthase catalytic subunit SUR1): (rank 193, peak 16%)
- SWD1 (COMPASS subunit protein SWD1): (rank 508, peak 17%)
- SWI4 (SBF complex DNA-binding subunit SWI4): (rank 120, peak 11%)
- TDA11 (Tda11p): (rank 546, peak 16%)
- TOF1 (Tof1p): (rank 195, peak 15%)
- TOS2 (Tos2p): (rank 116, peak 18%)
- TUB4 (gamma-tubulin): (rank 342, peak 17%)
- ULI1 (Uli1p): (rank 559, peak 11%)
- YBL111C (uncharacterized protein): (rank 2, peak 12%)
- YBL112C (uncharacterized protein): (rank 7, peak 10%)
- YBR071W (uncharacterized protein): (rank 29, peak 10%)
- YCL022C: (rank 509, peak 15%)
- YDL163W: (rank 478, peak 19%)
- YEL075C (uncharacterized protein): (rank 486, peak 11%)
- YEL076C (uncharacterized protein): (rank 471, peak 11%)
- YEL076C-A (uncharacterized protein): (rank 1, peak 15%)
- YER189W (uncharacterized protein): (rank 261, peak 10%)
- YFL065C (uncharacterized protein): (rank 378, peak 10%)
- YFL067W (uncharacterized protein): (rank 265, peak 18%)
- YFL068W (uncharacterized protein): (rank 10, peak 13%)
- YGR151C: (rank 180, peak 19%)
- YHL049C (uncharacterized protein): (rank 4, peak 10%)
- YHR218W (uncharacterized protein): (rank 338, peak 11%)
- YHR218W-A: (rank 520, peak 11%)
- YHR219W (uncharacterized protein): (rank 463, peak 10%)
- YIL177C (Y' element ATP-dependent helicase): (rank 428, peak 10%)
- YJR154W (uncharacterized protein): (rank 512, peak 13%)
- YLL066C (Y' element ATP-dependent helicase): (rank 5, peak 17%)
- YLR462W (uncharacterized protein): (rank 6, peak 12%)
- YOX1 (Yox1p): (rank 74, peak 19%)
- YPR203W (uncharacterized protein): (rank 470, peak 12%)
- YPS3 (aspartyl protease): (rank 99, peak 18%)
- YPT11 (Rab family GTPase YPT11): (rank 503, peak 16%)
- YRF1-3 (Y' element ATP-dependent helicase protein 1 copy 3): (rank 364, peak 10%)
- YRF1-4 (Y' element ATP-dependent helicase protein 1 copy 4): (rank 431, peak 10%)
- YRF1-6 (Y' element ATP-dependent helicase protein 1 copy 6): (rank 403, peak 11%)
- ZIM17 (Zim17p): (rank 380, peak 14%)

Parent terms: is a Cell-cycle periodic genes (top 600 by Cyclebase rank)
